Organism: Pseudomonas aeruginosa PAO1
Location: Cell inner membrane; Multi-pass membrane protein
General function: Involved in transporter activity
Specific function: Part of the binding-protein-dependent transport system for histidine; probably responsible for the translocation of the substrate across the membrane

Protein: Histidine transport system permease protein hisQ (hisQ, PA2924)